# FAXC
Organism: Homo sapiens
Identifier: Q5TGI0
Protein name: Failed axon connections homolog

Regulation collected from pathway and interaction resources:
E2F4 (Transcription factor E2F4) regulates transcription of FAXC [HTRIdb; PMID 17531812]

Intercellular roles and location: intracellular, transmembrane, transmembrane predicted